Pathway figure: Alzheimer’s Disease: An Update and Insights Into Pathophysiology
Paper: Alzheimer’s Disease: An Update and Insights Into Pathophysiology. Murtala Bello Abubakar, et al. Front Aging Neurosci. 2022;14:742408. PMC9006951, F1
Automatic matches of the figure's words to Homo sapiens gene names (unchecked): GRB2, FGF7, FGFR2
Automatic matches of the figure's words to Mus musculus gene names (unchecked): Grb2, Fgf7, Fgfr2

Caption: Fibroblast growth factors (FGFs) bind to their receptors (FGFRs), activating their tyrosine kinase domain through phosphorylation. FGF/FGFR complex initiates the downstream signaling, by recruiting Growth factor receptor-bound protein 2 (GRB2) and Growth factor receptor-bound protein 1 (GRB1), which then activate Phosphoinositide 3-kinases (P13K) and phosphorylate Protein kinase B (AKT). Activation of P13K/AKT pathway exacerbates amyloid beta-induced inflammation and apoptosis. FGF7 has a binding site on MicroRna17 (miR-107) and overexpression of miR-107 reduces FGF7 levels.
